MAPKAPK2: innate immunity interactions
Curated in InnateDB. Organism: Homo sapiens.

- MAPK14 physically interacts with MAPKAPK2 (physical interaction). x-ray crystallography, PMID 17255097; gst pull down, epithelial cell, cervical cancer cell line, PMID 10581204; protein complementation assay, PMID 21675959; two hybrid, PMID 21988832; pull down, PMID 11042204; enzymatic study, PMID 10581204
- MAPKAPK2 interacts with ELAVL1 (physical association; MAPKAPK2 rna). anti bait coimmunoprecipitation, epithelial cell, cervical cancer cell line, PMID 19322201
- MAPKAPK2 physically interacts with Mapk14 (physical interaction). surface plasmon resonance, PMID 15362850; molecular sieving, PMID 17395714
- Phosphorylation of MAPKAPK2 by MAPKAPK2 (phosphorylation reaction; MAPKAPK2 as enzyme, MAPKAPK2 as enzyme target). protein kinase assay, PMID 12565831
- Phosphorylation of MAPKAPK2 by MAPK14 (phosphorylation; MAPK14 as enzyme, MAPKAPK2 as enzyme target). protein kinase assay, PMID 17255097; in-gel kinase assay, epithelial cell, cervical cancer cell line, PMID 10581204
- Phosphorylation of PABPC1 by MAPKAPK2 (phosphorylation reaction; MAPKAPK2 as enzyme, PABPC1 as enzyme target). protein kinase assay, epithelial cell, cervical cancer cell line, PMID 12565831
- Phosphorylation of AKT2 by MAPKAPK2 (phosphorylation reaction; MAPKAPK2 as enzyme, AKT2 as enzyme target). in-gel kinase assay, PMID 16793766